Carbon fixation in photosynthetic organisms (pathway)

ModelSEED model template for Gram-positive bacteria, version 7. Each reaction is followed by the functional roles that bring it into a model.

Phosphate + D-fructose-6-phosphate <=> H2O + Acetylphosphate + D-Erythrose4-phosphate (rxn00548; conditional)
  requires: Fructose-6-phosphate phosphoketolase (EC 4.1.2.22)
Sedoheptulose 1,7-bisphosphate <=> Glycerone-phosphate + D-Erythrose4-phosphate (rxn01334; conditional)
  requires: Fructose-bisphosphate aldolase class II (EC 4.1.2.13) OR Fructose-bisphosphate aldolase class I (EC 4.1.2.13)
D-fructose-6-phosphate + Glyceraldehyde3-phosphate <=> D-Xylulose5-phosphate + D-Erythrose4-phosphate (rxn00785; conditional)
  requires: Transketolase (EC 2.2.1.1) OR Transketolase, C-terminal section (EC 2.2.1.1) OR Transketolase, N-terminal section (EC 2.2.1.1)
Phosphate + D-Xylulose5-phosphate => H2O + Glyceraldehyde3-phosphate + Acetylphosphate (rxn01187; conditional)
  requires: Xylulose-5-phosphate phosphoketolase (EC 4.1.2.9)
Glyceraldehyde3-phosphate + Sedoheptulose7-phosphate <=> ribose-5-phosphate + D-Xylulose5-phosphate (rxn01200; conditional)
  requires: Transketolase (EC 2.2.1.1) OR Transketolase, C-terminal section (EC 2.2.1.1) OR Transketolase, N-terminal section (EC 2.2.1.1)
ribose-5-phosphate <=> D-Ribulose5-phosphate (rxn00777; conditional)
  requires: Ribose 5-phosphate isomerase A (EC 5.3.1.6) OR Ribose 5-phosphate isomerase B (EC 5.3.1.6) OR ribose-5-phosphate isomerase (EC 5.3.1.6)
ATP + D-Ribulose5-phosphate => ADP + H+ + D-Ribulose 1,5-bisphosphate (rxn01111; conditional)
  requires: Phosphoribulokinase (EC 2.7.1.19) OR Phosphoribulokinase homolog, function unknown
H2O + CO2 + D-Ribulose 1,5-bisphosphate <=> 2 H+ + 2 3-Phosphoglycerate (rxn00018; conditional)
  requires: (Ribulose bisphosphate carboxylase large chain (EC 4.1.1.39) AND Ribulose bisphosphate carboxylase (EC 4.1.1.39) AND Ribulose bisphosphate carboxylase small chain (EC 4.1.1.39)) OR Ribulose-1,5-bisphosphate carboxylase, Type III (EC 4.1.1.39) OR similar to ribulose-1,5-bisphosphate carboxylase, Type III OR similar to ribulose-1,5-bisphosphate carboxylase, Type III, too
ATP + Volemulose => ADP + H+ + Sedoheptulose7-phosphate (rxn01344; conditional)
H2O + Sedoheptulose 1,7-bisphosphate => Phosphate + Sedoheptulose7-phosphate (rxn01345; conditional)
  requires: Sedoheptulose-1,7-bisphosphatase (EC 3.1.3.37)